Cell type: Late-stage meristemoid  cells, cotyledon
Species: Arabidopsis_thaliana
Database: GreenCells
Tissue: cotyledon

Published markers (3):
- AT2G20875: EPF1; https://doi.org/10.1016/j.molp.2020.06.010
- AT3G06120: MUTE; https://doi.org/10.1016/j.molp.2020.06.010
- AT5G60880: BASL; https://doi.org/10.1016/j.molp.2020.06.010
